Category: Cytokinetic bridge
Organism: Homo sapiens
Source: HPA subcellular, location

Members (211):
AAMP, ABITRAM, ACOT12, ACTR1A, ACTR1B, ADRB2, AGBL5, AIDA, AKNAD1, ANAPC7, AOX1, APC2, ARL13B, ARL15, ASRGL1, ATAD5, BDKRB2, BIRC5, C17orf100, C5orf58, CAMKV, CAPSL, CCDC40, CDC42, CDC6, CDC7, CDCA8, CENPE, CEP131, CFAP99, CHMP4C, CHRNA2, CISH, CLSTN2, CNFN, COPS2, CRACDL, CRYBB3, CYTH4, DCTN1, DESI1, DET1, DNAH2, DNALI1, DOK3, DUSP11, DZIP1L, EML4, EPAS1, EPB41
ESRRA, EURL, EVC2, FAM50B, FAM83D, FAN1, FCGBP, FER1L6, FGFR1, FKBP6, FLT4, FRYL, FSIP2, FUT9, GDPD3, GLI4, GPRIN2, GPX2, GSTM1, GSTM2, GSTM3, GSTM4, GSTM5, GXYLT2, HAUS3, HIGD1B, HNF4G, HPF1, HSD3B1, HSD3B2, HYDIN, IFT43, IFT88, IGBP1, IGBP1C, IQCB1, JPT1, JRKL, KCNV1, KCTD1, KIAA1143, KIAA1671, KICS2, KIF18A, KIF20A, KIF20B, KIF2B, KLHL22, KLK6, KMT5B
KYAT3, LARP6, LIX1, LRRC17, LRRC34, LUZP1, MAGEE1, MAP2K5, MATK, MEGF6, MEOX1, MGAT5B, MRRF, MTR, MTUS2, MYOM3, NALCN, NBPF1, NBPF10, NBPF11, NBPF12, NBPF14, NBPF15, NBPF19, NBPF20, NBPF26, NBPF8, NBPF9, NCAPH2, NEK2, NGRN, NINL, NISCH, NUDCD2, NUPR1, NYAP2, OLFM4, OTUD7B, PCDH20, PCIF1, PDCD2, PDE11A, PGAP6, PHLDB1, PHLPP2, PIK3CD, PIK3R4, PINLYP, PKN1, PKNOX2
PLEKHA4, PPEF1, PRC1, PRKACA, PRKACB, PRKACG, PRKCI, PRR23A, PRR23B, PRR23C, PRR35, PRR5L, PSMB8, PSMD2, PYCR3, RAB11FIP3, RABIF, RAPGEFL1, RASSF4, RBM18, RBM20, RMDN3, RPGRIP1, SEPTIN2, SEPTIN7, SEPTIN9, SETX, SH2D3A, SH3GL2, SKA1, SLC12A4, SLC16A4, SLC29A4, SLFN13, SNPH, SNRNP25, SPESP1, SRA1, TIAM1, TIRAP, TMEM9, TPX2, TRIM45, TRIM46, TSPAN31, TTC28, TUBB, TUBB1, TUBB2A, TUBB2B
TUBB3, TUBB4A, TUBB4B, TUBB6, TUBB8, TUBB8B, UNC119B, VLDLR, WASHC5, ZBTB24, ZNF654